Lysozyme
KEGG drug group DG00409

Members
- D08152  Lysozyme (DCF)
- D03332  Lysozyme hydrochloride (JP18)

Comment
- ATC code: D06BB07 J05AX02
